Purine Metabolism in Pseudomonas putida KT2440
Subsystem of iJN746, a genome-scale metabolic model of Pseudomonas putida KT2440. It holds 52 reactions and 32 genes.

1. Adenylate kinase, EC 2.7.4.3
   AMP + ATP <-> 2 ADP  (cytosol)
   Genes: adk

2. Adenylate cyclase, EC 4.6.1.1
   ATP -> CAMP + Diphosphate  (cytosol)
   Genes: cyaA

3. AMP nucleosidase, EC 3.2.2.4
   AMP + H2O -> Adenine + Alpha-D-Ribose 5-phosphate  (cytosol)
   Genes: PP_4779

4. Adenine phosphoribosyltransferase, EC 2.4.2.8, 2.4.2.7
   Adenine + 5-Phospho-alpha-D-ribose 1-diphosphate -> AMP + Diphosphate  (cytosol)
   Genes: apt

5. Ap4A hydrolase, EC 3.6.1.41
   P1,P4-Bis(5'-adenosyl) tetraphosphate + H2O -> 2 ADP + 2 H+  (cytosol)
   Genes: apaH

6. Deoxyadenylate kinase, EC 2.7.4.11, 2.7.4.13, 2.7.4.3
   ATP + DAMP <-> ADP + DADP  (cytosol)
   Genes: adk

7. Nucleoside-diphosphate kinase (ATP:dADP), EC 2.7.4.6
   ATP + DADP <-> ADP + DATP  (cytosol)
   Genes: ndk

8. Deoxyguanylate kinase (dGMP:ATP), EC 2.7.4.13, 2.7.4.12, 2.7.4.8
   ATP + DGMP <-> ADP + DGDP  (cytosol)
   Genes: gmk

9. Nucleoside-diphosphate kinase (ATP:dGDP), EC 2.7.4.6
   ATP + DGDP <-> ADP + DGTP  (cytosol)
   Genes: ndk

10. GTP diphosphokinase, EC 2.7.6.5
   ATP + GTP -> AMP + Guanosine 3'-diphosphate 5'-triphosphate + H+  (cytosol)
   Genes: relA

11. Guanosine-5'-triphosphate,3'-diphosphate diphosphatase, EC 3.6.1.40, 3.6.1.11
   Guanosine 3'-diphosphate 5'-triphosphate + H2O <-> H+ + Phosphate + Guanosine 3',5'-bis(diphosphate)  (cytosol)
   Genes: ppx

12. Guanosine-3',5'-bis(diphosphate) 3'-diphosphatase, EC 3.1.7.2
   H2O + Guanosine 3',5'-bis(diphosphate) -> GDP + Diphosphate  (cytosol)
   Genes: spoT

13. 5'-nucleotidase (dAMP), EC 3.1.3.5, 3.1.3.89
   DAMP + H2O -> Deoxyadenosine + Phosphate  (cytosol)
   Genes: surE

14. Deoxyadenosine deaminase, EC 3.5.4.4
   Deoxyadenosine + H2O + H+ -> Deoxyinosine + Ammonium  (cytosol)
   Genes: add

15. 5'-nucleotidase (dAMP), EC 3.1.3.5, 3.1.3.89
   DAMP + H2O -> Deoxyadenosine + Phosphate  (periplasm)
   Genes: ushA

16. 5'-nucleotidase (AMP), EC 3.1.3.5
   AMP + H2O -> Adenosine + Phosphate  (cytosol)
   Genes: surE

17. Adenosine deaminase, EC 3.5.4.4
   Adenosine + H2O + H+ -> Inosine + Ammonium  (cytosol)
   Genes: add

18. Inosine hydrolase, EC 3.2.2.8, 3.2.2.2, 3.2.2.1
   H2O + Inosine -> Hypoxanthine + D-Ribose  (cytosol)
   Genes: PP_2460

19. Hypoxanthine phosphoribosyltransferase (Hypoxanthine), EC 2.4.2.8
   Hypoxanthine + 5-Phospho-alpha-D-ribose 1-diphosphate -> IMP + Diphosphate  (cytosol)
   Genes: PP_0747

20. Adenylosuccinate synthase, EC 6.3.4.4
   L-Aspartate + GTP + IMP -> N6-(1,2-Dicarboxyethyl)-AMP + GDP + 2 H+ + Phosphate  (cytosol)
   Genes: purA

21. Adenylsuccinate lyase, EC 4.3.2.2
   N6-(1,2-Dicarboxyethyl)-AMP <-> AMP + Fumarate  (cytosol)
   Genes: purB

22. Adenylosuccinate lyase, EC 4.3.2.2
   (S)-2-[5-Amino-1-(5-phospho-D-ribosyl)imidazole-4-carboxamido]succinate <-> 5-Amino-1-(5-Phospho-D-ribosyl)imidazole-4-carboxamide + Fumarate  (cytosol)
   Genes: purB

23. Adenine phosphoribosyltransferase, EC 2.4.2.7
   5-Amino-1-(5-Phospho-D-ribosyl)imidazole-4-carboxamide + Diphosphate <-> C04051 + 5-Phospho-alpha-D-ribose 1-diphosphate  (cytosol)
   Genes: apt

24. Guanine phosphoribosyltransferase, EC 2.4.2.8, 2.4.2.7, 2.4.2.22
   Guanine + 5-Phospho-alpha-D-ribose 1-diphosphate -> GMP + Diphosphate  (cytosol)
   Genes: PP_0747

25. Guanylate kinase (GMP:ATP), EC 2.7.4.8
   ATP + GMP <-> ADP + GDP  (cytosol)
   Genes: gmk

26. 5'-nucleotidase (GMP), EC 3.1.3.5
   GMP + H2O -> Guanosine + Phosphate  (cytosol)
   Genes: surE

27. Ribosylpyrimidine nucleosidase, EC 3.2.2.8, 3.2.2.1
   Guanosine + H2O -> Guanine + D-Ribose  (cytosol)
   Genes: PP_2460

28. Guanine deaminase, EC 3.5.4.3
   Guanine + H2O + H+ -> Ammonium + Xanthine  (cytosol)
   Genes: gad

29. Xanthine dehydrogenase, EC 1.17.1.4
   H2O + NAD+ + Xanthine -> H+ + NADH + Urate  (cytosol)
   Genes: xdhB and xdhA

30. Phosphoribosylaminoimidazolecarboxamide formyltransferase, EC 2.1.2.3
   10-Formyltetrahydrofolate + 5-Amino-1-(5-Phospho-D-ribosyl)imidazole-4-carboxamide <-> 5-Formamido-1-(5-phospho-D-ribosyl)imidazole-4-carboxamide + 5,6,7,8-Tetrahydrofolate  (cytosol)
   Genes: purH

31. IMP cyclohydrolase, EC 2.1.2.3, 3.5.4.10
   H2O + IMP <-> 5-Formamido-1-(5-phospho-D-ribosyl)imidazole-4-carboxamide  (cytosol)
   Genes: purH

32. IMP dehydrogenase, EC 1.1.1.205
   H2O + IMP + NAD+ -> H+ + NADH + Xanthosine 5'-phosphate  (cytosol)
   Genes: guaB

33. GMP synthase, EC 6.3.5.2
   ATP + L-Glutamine + H2O + Xanthosine 5'-phosphate -> AMP + L-Glutamate + GMP + 2 H+ + Diphosphate  (cytosol)
   Genes: guaA

34. 5'-nucleotidase (XMP), EC 3.1.3.5
   H2O + Xanthosine 5'-phosphate -> Phosphate + Xanthosine  (cytosol)
   Genes: surE

35. Xanthosine hydrolase, EC 3.2.2.1
   H2O + Xanthosine -> D-Ribose + Xanthine  (cytosol)
   Genes: PP_2460

36. 5'-nucleotidase (IMP), EC 3.1.3.5, 3.1.3.99
   H2O + IMP -> Inosine + Phosphate  (cytosol)
   Genes: surE

37. Hypoxanthine dehydrogenase, EC 1.17.1.4
   H2O + Hypoxanthine + NAD+ -> H+ + NADH + Xanthine  (cytosol)
   Genes: xdhB and xdhA

38. 5'-nucleotidase (AMP), EC 3.1.3.5
   AMP + H2O -> Adenosine + Phosphate  (periplasm)
   Genes: ushA

39. 5'-nucleotidase (dGMP), EC 3.1.3.5, 3.1.3.89
   DGMP + H2O -> Deoxyguanosine + Phosphate  (cytosol)
   Genes: surE

40. 5'-nucleotidase (dGMP), EC 3.1.3.5, 3.1.3.89
   DGMP + H2O -> Deoxyguanosine + Phosphate  (periplasm)
   Genes: ushA

41. 5'-nucleotidase (GMP), EC 3.1.3.5
   GMP + H2O -> Guanosine + Phosphate  (periplasm)
   Genes: ushA

42. Nucleoside-diphosphate kinase (ATP:GDP), EC 2.7.4.6
   ATP + GDP <-> ADP + GTP  (cytosol)
   Genes: ndk

43. 5'-nucleotidase (XMP), EC 3.1.3.5
   H2O + Xanthosine 5'-phosphate -> Phosphate + Xanthosine  (periplasm)
   Genes: ushA

44. 5'-nucleotidase (IMP), EC 3.1.3.5, 3.1.3.99
   H2O + IMP -> Inosine + Phosphate  (periplasm)
   Genes: ushA

45. Phosphoribosylglycinamide synthase, EC 6.3.4.13
   ATP + Glycine + 5-Phospho-beta-D-ribosylamine -> ADP + N1-(5-Phospho-D-ribosyl)glycinamide + H+ + Phosphate  (cytosol)
   Genes: purD

46. GAR transformylase-T, EC 2.1.2.-
   ATP + Formate + N1-(5-Phospho-D-ribosyl)glycinamide -> ADP + N2-Formyl-N1-(5-phospho-D-ribosyl)glycinamide + H+ + Phosphate  (cytosol)
   Genes: purT

47. Phosphoribosylformylglycinamidine synthase, EC 6.3.5.3
   ATP + N2-Formyl-N1-(5-phospho-D-ribosyl)glycinamide + L-Glutamine + H2O -> ADP + 2-(Formamido)-N1-(5-phospho-D-ribosyl)acetamidine + L-Glutamate + H+ + Phosphate  (cytosol)
   Genes: purL

48. Phosphoribosylaminoimidazole synthase, EC 6.3.3.1
   ATP + 2-(Formamido)-N1-(5-phospho-D-ribosyl)acetamidine -> ADP + 5-amino-1-(5-phospho-D-ribosyl)imidazole + 2 H+ + Phosphate  (cytosol)
   Genes: purM

49. Phosphoribosylaminoimidazole carboxylase, EC 4.1.1.21
   5-amino-1-(5-phospho-D-ribosyl)imidazole + CO2 <-> 5-amino-1-(5-phospho-D-ribosyl)imidazole-4-carboxylate + H+  (cytosol)
   Genes: purK and purE

50. Phosphoribosylaminoimidazolesuccinocarboxamide synthase, EC 6.3.2.6
   5-amino-1-(5-phospho-D-ribosyl)imidazole-4-carboxylate + L-Aspartate + ATP <-> (S)-2-[5-Amino-1-(5-phospho-D-ribosyl)imidazole-4-carboxamido]succinate + ADP + H+ + Phosphate  (cytosol)
   Genes: purC

51. Ribonucleoside-diphosphate reductase (ADP), EC 1.17.4.1
   ADP + Reduced thioredoxin -> DADP + H2O + Oxidized thioredoxin  (cytosol)
   Genes: nrdA and nrdB

52. Ribonucleoside-diphosphate reductase (GDP), EC 1.17.4.1
   GDP + Reduced thioredoxin -> DGDP + H2O + Oxidized thioredoxin  (cytosol)
   Genes: nrdA and nrdB